choloyl-CoA:glycine N-choloyltransferase
KEGG reaction R03720

Equation:
Choloyl-CoA + Taurine <=> CoA + Taurocholate

Compounds:
- CoA (C00010, C21H36N7O16P3S)
- Taurine (C00245, C2H7NO3S)
- Choloyl-CoA (C01794, C45H74N7O20P3S)
- Taurocholate (C05122, C26H45NO7S)

Substrate-product pairs:
- CoA / Choloyl-CoA (RC00004)
- Taurine / Taurocholate (RC00096)

Pathways:
- Primary bile acid biosynthesis (map00120)
- Taurine and hypotaurine metabolism (map00430)
- Metabolic pathways (map01100)

Modules:
- Conjugated bile acid biosynthesis, cholate => taurocholate/glycocholate (M00106)

Enzymes:
- bile acid-CoA:amino acid N-acyltransferase (EC 2.3.1.65)

Orthologs:
- bile acid-CoA:amino acid N-acyltransferase (BAAT, K00659): human BAAT
